Olfr1256 (MGI:MGI:3031090)
Organism: Mus musculus
Type: Gene Ontology causal activity model

Annotated activities:
- Or4a47 acts causally upstream of or within sensory perception of smell [PMID 14611657]
- Or4a47 acts causally upstream of or within G protein-coupled receptor signaling pathway [PMID 14611657]
- Or4a47 has olfactory receptor activity [PMID 14611657]
Other statements:
- Or4a47 (located in membrane) [PMID 14611657]